Possible Homo sapiens genes, matched automatically to the figure's text: NEUROD1, CDK5, NOTCH3, NOTCH1, NOTCH4, NEUROG1, NOTCH2

Caption: Proposed model shows a possible role of cdk5 in Rohon-Beard neuron differentiation. Cdk5 stabilizes p27Kip by phosphorylating it in mammalian cells. On the other hand, in Xenopus, p27Kip has been shown to stabilize Ngn1 protein leading to neuronal differentiation. Ngn1 is known to induce NeuroD. This model is presented with an established pathway, in which inhibition of Notch signaling is known to promote RB neuron generation via upregulation of Ngn1 and subsequently, neuroD
Paper: Zebrafish Rohon-Beard Neuron Development: Cdk5 in the Midst. Jyotshnabala Kanungo, et al. Neurochem Res. 2009 Jun;34(6):1129-1137. PMC6007013, F3
Pathway figure: Proposed model shows a possible role of cdk5 in Rohon-Beard neuron differentiation
